Organism: Burkholderia mallei (strain ATCC 23344)

Sub-pathway: L-glutamate and succinate from L-arginine
Step 2 of 5: N-succinylarginine dihydrolase, gene astB (BMA0595), UniProt Q62LN4, EC 3.5.3.23
  N(2)-succinyl-L-arginine + 2 H2O + 2 H(+) = N(2)-succinyl-L-ornithine + 2 NH4(+) + CO2 [RHEA:19533]
  Function: Catalyzes the hydrolysis of N(2)-succinylarginine into N(2)-succinylornithine, ammonia and CO(2).
  Evidence for the pathway: by sequence model
Step 4 of 5: N-succinylglutamate 5-semialdehyde dehydrogenase, gene astD (BMA0594), UniProt Q62LN5, EC 1.2.1.71
  N-succinyl-L-glutamate 5-semialdehyde + NAD(+) + H2O = N-succinyl-L-glutamate + NADH + 2 H(+) [RHEA:10812]
  Evidence for the pathway: by sequence model
Step 5 of 5: Succinylglutamate desuccinylase, gene astE (BMA0596), UniProt Q62LN3, EC 3.5.1.96
  N-succinyl-L-glutamate + H2O = L-glutamate + succinate [RHEA:15169]
  Cofactors: Zn(2+)
  Evidence for the pathway: by sequence model

Pathway: L-arginine degradation via AST pathway (amino-acid degradation) in Burkholderia mallei (strain ATCC 23344).
